Kinetic measurements of one enzymatic reaction
Bos taurus: enzyme (EC 3.4.23.4).
  forward direction; recombinant; pH 2, 37 °C; kcat 0.823 ± 0.0006667 s^-1, kcat/Km(Casein) 0.09883 l g^-1 s^-1, Km(Casein) 8.33 ± 0.03 mg/ml
Sus scrofa: pepsin A (EC 3.4.23.1), PGA (P00791). Source: Improvement of enzymological properties of pepsin by chemical modification with chitooligosaccharides (PMID 29909033).
  forward direction; rate law Michaelis-Menten; 37 °C; Vmax 1.833e+04 g/(s g, Km(Casein) 2.4 mg/ml
  forward direction; rate law Michaelis-Menten; 37 °C; Vmax 1.383e+04 g/(s g, Km(Casein) 4.44 mg/ml

Reaction: H2O + Casein <-> Unknown (SABIO-RK)